Lipopolysaccharide biosynthesis in Bordetella avium (strain 197N)

Class: Bacterial outer membrane biogenesis

Member: 2-dehydro-3-deoxyphosphooctonate aldolase, gene kdsA (BAV2851), UniProt Q2KVK9, EC 2.5.1.55
  D-arabinose 5-phosphate + phosphoenolpyruvate + H2O = 3-deoxy-alpha-D-manno-2-octulosonate-8-phosphate + phosphate [RHEA:14053]
  Location: Cytoplasm
  Evidence for the pathway: by sequence model
Member: 3-deoxy-manno-octulosonate cytidylyltransferase, gene kdsB (BAV2102), UniProt Q2KZE5, EC 2.7.7.38
  3-deoxy-alpha-D-manno-oct-2-ulosonate + CTP = CMP-3-deoxy-beta-D-manno-octulosonate + diphosphate [RHEA:23448]
  Location: Cytoplasm
  Evidence for the pathway: by sequence model
